Organism: Mycobacterium sp. (strain MCS)

Sub-pathway: phosphatidylethanolamine from CDP-diacylglycerol
Step 2 of 2: Phosphatidylserine decarboxylase proenzyme, gene psd (Mmcs_0594), UniProt Q1BEG9, EC 4.1.1.65
  a 1,2-diacyl-sn-glycero-3-phospho-L-serine + H(+) = a 1,2-diacyl-sn-glycero-3-phosphoethanolamine + CO2 [RHEA:20828]
  Cofactors: pyruvate
  Location: Cell membrane; Peripheral membrane protein
  Evidence for the pathway: by sequence model

Pathway: phosphatidylethanolamine biosynthesis (phospholipid metabolism) in Mycobacterium sp. (strain MCS).
